A mathematical model (Homo sapiens)

Compartments: cyt (size 2) NCIT:C13226; nuc (size 1) NCIT:C13197

Species
- TGFb_TGFR1_surface [cyt]: symbol TGFb_R1_surface; initial 16.1097; UniProt P36897 TGFBR1; UniProt P01137 TGFB1; GO:0070021; NCIT:C13376
- TGFb_TGFR2_surface [cyt]: symbol TGFb_R2_surface; initial 6.94112; UniProt P37173 TGFBR2; UniProt P01137 TGFB1; GO:0070021; NCIT:C13376
- TGFb_TGFR1_endo [cyt]: symbol TGFb_R1_endo; initial 18.7631; UniProt P36897 TGFBR1; UniProt P01137 TGFB1; GO:0070021; GO:0016197
- TGFb_TGFR2_endo [cyt]: symbol TGFb_R2_endo; initial 28.0581; UniProt P37173 TGFBR2; UniProt P01137 TGFB1; GO:0016197; GO:0070021
- TGFb [cyt]: initial 25; UniProt P01137 TGFB1
- TGFb_In [cyt]: initial 0; UniProt P01137 TGFB1; GO:0016197
- Active_TGFR2 [cyt]: symbol Active_R2; initial 0; UniProt P37173 TGFBR2; NCIT:C45329
- Active_TGFb-TGFR1-TGFR2 [cyt]: symbol Active_Rec; initial 0; UniProt P37173 TGFBR2; UniProt P36897 TGFBR1; UniProt P01137 TGFB1; NCIT:C45329
- Active_TGFb-TGFR1-TGFR2_endo [cyt]: symbol Active_Rec_endo; initial 0; UniProt P37173 TGFBR2; UniProt P01137 TGFB1; UniProt P36897 TGFBR1; GO:0016197; NCIT:C45329
- Inactive_TGFb-TGFR1-TGFR2 [cyt]: symbol Inactive_Rec; initial 0; UniProt P01137 TGFB1; UniProt P37173 TGFBR2; UniProt P36897 TGFBR1; NCIT:C154407
- pSMAD2_c [cyt]: symbol pS2_c; initial 0; UniProt Q15796 SMAD2; NCIT:C13226; PR:000037070
- SMAD2_c [cyt]: symbol S2_c; initial 638.643; UniProt Q15796 SMAD2; NCIT:C13226
- SMAD4_c [cyt]: symbol S4_c; initial 460.476; UniProt Q13485 SMAD4; NCIT:C13226
- pSMAD2_pSMAD2_SMAD4_c [cyt]: symbol pS2_pS2_S4_c; initial 0; UniProt Q15796 SMAD2; UniProt Q13485 SMAD4; NCIT:C13226; PR:000037070
- pSMAD2_trimer_c [cyt]: symbol pS2_pS2_pS2_c; initial 0; UniProt Q15796 SMAD2; PR:000037070; GO:0070206; NCIT:C13226
- SMAD7_mRNA [cyt]: symbol Smad7mRNA; initial 0.0564201; UniProt O15105 SMAD7
- SMAD7 [cyt]: symbol S7; initial 12.0434; UniProt O15105 SMAD7
- SMAD7_mRNA1 [nuc]: symbol Smad7mRNA1; initial 0.367083; UniProt O15105 SMAD7
- pSMAD2_n [nuc]: symbol pS2_n; initial 0; UniProt Q15796 SMAD2; NCIT:C13197; PR:000037070
- pSMAD2_pSMAD2_SMAD4_n [nuc]: symbol pS2_pS2_S4_n; initial 0; UniProt Q15796 SMAD2; UniProt Q13485 SMAD4; PR:000037070; NCIT:C13197
- pSMAD2_trimer_n [nuc]: symbol pS2_pS2_pS2_n; initial 0; UniProt Q15796 SMAD2; PR:000037070; NCIT:C13197; GO:0070206
- SMAD2_n [nuc]: symbol S2_n; initial 237.399; UniProt Q15796 SMAD2; NCIT:C13197
- SMAD4_n [nuc]: symbol S4_n; initial 169.417; UniProt Q13485 SMAD4; NCIT:C13197

Reactions
1. reaction1: TGFb [cyt] => (nothing)
   modifier: TGFb_TGFR2_surface [cyt] (raises the rate)
   rate = cyt * Function_for_reaction1(TGFb, TGFb_R2_surface, k_medium, kf_R2_activation)
   NCIT:C20139
2. reaction2: TGFb_TGFR2_surface [cyt] => (nothing)
   modifier: TGFb [cyt] (raises the rate)
   rate = cyt * Function_for_reaction2(TGFb, TGFb_R2_surface, kf_R2_activation)
   GO:0001881
3. reaction3: (nothing) => Active_TGFR2 [cyt]
   modifiers: TGFb [cyt] (raises the rate), TGFb_TGFR2_surface [cyt] (raises the rate)
   rate = cyt * Function_for_reaction3(TGFb, TGFb_R2_surface, kf_R2_activation)
   NCIT:C40702
4. reaction4: Active_TGFR2 [cyt] => (nothing)
   rate = cyt * Function_for_reaction4(Active_R2, index_kb_R2, kf_R2_activation)
   GO:0032801
5. reaction5: (nothing) => TGFb_TGFR2_surface [cyt]
   modifier: Active_TGFR2 [cyt] (raises the rate)
   rate = cyt * Function_for_reaction5(Active_R2, index_kb_R2, kf_R2_activation)
   GO:0034394
6. reaction6: (nothing) => TGFb [cyt]
   modifier: Active_TGFR2 [cyt] (raises the rate)
   rate = cyt * Function_for_reaction6(Active_R2, index_kb_R2, k_medium, kf_R2_activation)
7. reaction7: TGFb_TGFR1_surface [cyt] + Active_TGFR2 [cyt] => Active_TGFb-TGFR1-TGFR2 [cyt]
   rate = cyt * kf_R1_activation * TGFb_R1_surface * Active_R2
   GO:0007181
8. reaction8: Active_TGFb-TGFR1-TGFR2 [cyt] => TGFb_TGFR1_surface [cyt] + Active_TGFR2 [cyt]
   rate = cyt * Function_for_reaction8(Active_Rec, index_kb_R1, kf_R1_activation)
9. reaction9: Active_TGFb-TGFR1-TGFR2_endo [cyt] => TGFb_TGFR1_endo [cyt] + TGFb_In [cyt]
   rate = cyt * kdeg_R2 * Active_Rec_endo
   GO:0001881
10. reaction10: Active_TGFb-TGFR1-TGFR2_endo [cyt] => TGFb_TGFR2_endo [cyt] + TGFb_In [cyt]
   rate = cyt * kdeg_R1 * Active_Rec_endo
   GO:0001881
11. reaction11: Active_TGFb-TGFR1-TGFR2_endo [cyt] => TGFb_TGFR1_endo [cyt] + TGFb_TGFR2_endo [cyt]
   rate = cyt * kin_deg_Ligand * Active_Rec_endo
   GO:0001881
12. reaction12: TGFb_TGFR1_endo [cyt] => (nothing)
   rate = cyt * kdeg_R1 * TGFb_R1_endo
13. reaction13: TGFb_TGFR2_endo [cyt] => (nothing)
   rate = cyt * kdeg_R2 * TGFb_R2_endo
14. reaction14: Active_TGFb-TGFR1-TGFR2 [cyt] + SMAD7 [cyt] => Inactive_TGFb-TGFR1-TGFR2 [cyt]
   rate = cyt * kf_Seq_S7_Rec * Active_Rec * S7
15. reaction15: Inactive_TGFb-TGFR1-TGFR2 [cyt] => Active_TGFb-TGFR1-TGFR2 [cyt] + SMAD7 [cyt]
   rate = cyt * Function_for_reaction15(Inactive_Rec, index_seq_kb, kf_Seq_S7_Rec)
   GO:0001881
16. reaction16: Inactive_TGFb-TGFR1-TGFR2 [cyt] => TGFb_TGFR1_surface [cyt] + TGFb_TGFR2_surface [cyt] + SMAD7 [cyt]
   rate = cyt * Function_for_reaction16(Inactive_Rec, index_induced_ligand_deg, kin_deg_Ligand)
   GO:0001881
17. reaction17: Inactive_TGFb-TGFR1-TGFR2 [cyt] => TGFb_TGFR1_surface [cyt] + TGFb_In [cyt] + SMAD7 [cyt]
   rate = cyt * Function_for_reaction17(Inactive_Rec, index_induced_R2_deg, kdeg_R2)
   GO:0001881
18. reaction18: TGFb_TGFR1_surface [cyt] => TGFb_TGFR1_endo [cyt]
   rate = cyt * k_in_1 * TGFb_R1_surface
   GO:0048227
19. reaction19: TGFb_TGFR2_surface [cyt] => TGFb_TGFR2_endo [cyt]
   rate = cyt * k_in_2 * TGFb_R2_surface
   GO:0048227
20. reaction20: TGFb_TGFR1_endo [cyt] => TGFb_TGFR1_surface [cyt]
   rate = cyt * Function_for_reaction20(TGFb_R1_endo, index_k_out_1_relative_speed, k_in_1)
   GO:1990126
21. reaction21: TGFb_TGFR2_endo [cyt] => TGFb_TGFR2_surface [cyt]
   rate = cyt * Function_for_reaction21(TGFb_R2_endo, index_k_out_2_relative_speed, k_in_2)
   GO:1990126
22. reaction22: Active_TGFb-TGFR1-TGFR2 [cyt] => Active_TGFb-TGFR1-TGFR2_endo [cyt]
   rate = cyt * Function_for_reaction22(Active_Rec, index_active_Rec_internalize, k_in_1)
   GO:0048227
23. reaction23: Active_TGFb-TGFR1-TGFR2_endo [cyt] => TGFb_TGFR1_endo [cyt] + TGFb_TGFR2_endo [cyt] + TGFb_In [cyt]
   rate = cyt * k_disso_Active_Rec * Active_Rec_endo
   GO:0001881
24. reaction24: TGFb_In [cyt] => (nothing)
   rate = cyt * kin_deg_Ligand * TGFb_In
25. reaction25: SMAD2_c [cyt] => pSMAD2_c [cyt]
   modifier: Active_TGFb-TGFR1-TGFR2_endo [cyt] (raises the rate)
   rate = cyt * Function_for_reaction25(Active_Rec_endo, S2_c, k_phosphorylation)
26. reaction26: 2 pSMAD2_c [cyt] + SMAD4_c [cyt] => pSMAD2_pSMAD2_SMAD4_c [cyt]
   rate = cyt * kf_trimmer * pS2_c^2 * S4_c
   GO:0070208
27. reaction27: pSMAD2_pSMAD2_SMAD4_c [cyt] => 2 pSMAD2_c [cyt] + SMAD4_c [cyt]
   rate = cyt * kb_trimmer * pS2_pS2_S4_c
28. reaction28: 2 pSMAD2_n [nuc] + SMAD4_n [nuc] => pSMAD2_pSMAD2_SMAD4_n [nuc]
   rate = nuc * kf_trimmer * pS2_n^2 * S4_n
   GO:0070208
29. reaction29: pSMAD2_pSMAD2_SMAD4_n [nuc] => 2 pSMAD2_n [nuc] + SMAD4_n [nuc]
   rate = nuc * kb_trimmer * pS2_pS2_S4_n
30. reaction30: 3 pSMAD2_c [cyt] => pSMAD2_trimer_c [cyt]
   rate = cyt * Function_for_reaction30_0(index_kf_homotrimer, kf_trimmer, pS2_c)
   GO:0070207
31. reaction31: 3 pSMAD2_n [nuc] => pSMAD2_trimer_n [nuc]
   rate = nuc * Function_for_reaction31_0(index_kf_homotrimer, kf_trimmer, pS2_n)
   GO:0070207
32. reaction32: pSMAD2_trimer_n [nuc] => 3 pSMAD2_n [nuc]
   rate = nuc * Function_for_reaction32(index_kb_homotrimer, kb_trimmer, pS2_pS2_pS2_n)
33. reaction33: pSMAD2_trimer_c [cyt] => 3 pSMAD2_c [cyt]
   rate = cyt * Function_for_reaction33(index_kb_homotrimer, kb_trimmer, pS2_pS2_pS2_c)
34. reaction34: SMAD2_c [cyt] => SMAD2_n [nuc]
   rate = Function_for_reaction34(S2_c, S2_import_to_nuc, cyt)
   GO:0006606
35. reaction35: SMAD2_n [nuc] => SMAD2_c [cyt]
   rate = Function_for_reaction35(S2_export_from_nuc, S2_n, nuc)
   GO:0006611
36. reaction36: SMAD4_c [cyt] => SMAD4_n [nuc]
   rate = Function_for_reaction36(S4_c, S4_import_to_nuc, cyt)
   GO:0006606
37. reaction37: SMAD4_n [nuc] => SMAD4_c [cyt]
   rate = Function_for_reaction37(S4_export_from_nuc, S4_n, nuc)
   GO:0006611
38. reaction38: pSMAD2_c [cyt] => pSMAD2_n [nuc]
   rate = Function_for_reaction38(S2_import_to_nuc, cyt, pS2_c)
   GO:0006606
39. reaction39: pSMAD2_n [nuc] => pSMAD2_c [cyt]
   rate = Function_for_reaction39(S2_export_from_nuc, nuc, pS2_n)
   GO:0006611
40. reaction40: pSMAD2_pSMAD2_SMAD4_c [cyt] => pSMAD2_pSMAD2_SMAD4_n [nuc]
   rate = Function_for_reaction40(Trimer_import_to_nuc, cyt, pS2_pS2_S4_c)
   GO:0006606
41. reaction41: pSMAD2_trimer_c [cyt] => pSMAD2_trimer_n [nuc]
   rate = Function_for_reaction41(Trimer_import_to_nuc, cyt, pS2_pS2_pS2_c)
   GO:0006606
42. reaction42: pSMAD2_n [nuc] => SMAD2_n [nuc]
   rate = nuc * k_Dephos * pS2_n
43. reaction43: pSMAD2_pSMAD2_SMAD4_n [nuc] => pSMAD2_n [nuc] + SMAD2_n [nuc] + SMAD4_n [nuc]
   rate = nuc * Function_for_reaction43(index_trimer_dephos, k_Dephos, pS2_pS2_S4_n)
44. reaction44: (nothing) => SMAD2_c [cyt]
   rate = cyt * Function_for_reaction44_0(S2_export_from_nuc, S2_import_to_nuc, S2_total, kdeg_S2)
45. reaction45: (nothing) => SMAD4_c [cyt]
   rate = cyt * Function_for_reaction45_0(S4_export_from_nuc, S4_import_to_nuc, S4_total, kdeg_S4)
46. reaction46: (nothing) => TGFb_TGFR1_surface [cyt]
   rate = cyt * Function_for_reaction46_0(R1_total, index_k_out_1_relative_speed, k_in_1, kdeg_R1)
47. reaction47: (nothing) => TGFb_TGFR2_surface [cyt]
   rate = cyt * Function_for_reaction47_0(R2_total, index_k_out_2_relative_speed, k_in_2, kdeg_R2)
48. reaction48: (nothing) => SMAD7_mRNA1 [nuc]
   modifier: pSMAD2_pSMAD2_SMAD4_n [nuc] (raises the rate)
   rate = nuc * Function_for_reaction50_2(K_mran, hill_fact1, k_induced_S7_production, mRNA_prod, pS2_pS2_S4_n)
   GO:0009299
49. reaction49: SMAD7_mRNA1 [nuc] => SMAD7_mRNA [cyt]
   rate = Function_for_reaction51(Smad7mRNA1, export_cytoplasm, nuc)
   GO:0006397
50. reaction50: (nothing) => SMAD7 [cyt]
   modifier: SMAD7_mRNA [cyt] (raises the rate)
   rate = cyt * Function_for_reaction52(Smad7mRNA, k_S7_protein)
   GO:0009299
51. reaction51: SMAD2_c [cyt] => (nothing)
   rate = cyt * kdeg_S2 * S2_c
52. reaction52: SMAD2_n [nuc] => (nothing)
   rate = nuc * kdeg_S2 * S2_n
53. reaction53: pSMAD2_n [nuc] => (nothing)
   rate = nuc * kdeg_S2 * pS2_n
54. reaction54: pSMAD2_c [cyt] => (nothing)
   rate = cyt * kdeg_S2 * pS2_c
55. reaction55: SMAD4_c [cyt] => (nothing)
   rate = cyt * kdeg_S4 * S4_c
56. reaction56: SMAD4_n [nuc] => (nothing)
   rate = nuc * kdeg_S4 * S4_n
57. reaction57: pSMAD2_pSMAD2_SMAD4_c [cyt] => pSMAD2_c [cyt] + SMAD4_c [cyt]
   rate = cyt * kdeg_S2 * pS2_pS2_S4_c
58. reaction58: pSMAD2_pSMAD2_SMAD4_c [cyt] => 2 pSMAD2_c [cyt]
   rate = cyt * kdeg_S4 * pS2_pS2_S4_c
59. reaction59: pSMAD2_trimer_c [cyt] => 2 pSMAD2_c [cyt]
   rate = cyt * kdeg_S2 * pS2_pS2_pS2_c
60. reaction60: pSMAD2_pSMAD2_SMAD4_n [nuc] => pSMAD2_n [nuc] + SMAD4_n [nuc]
   rate = nuc * kdeg_S2 * pS2_pS2_S4_n
61. reaction61: pSMAD2_pSMAD2_SMAD4_n [nuc] => 2 pSMAD2_n [nuc]
   rate = nuc * kdeg_S4 * pS2_pS2_S4_n
62. reaction62: pSMAD2_trimer_n [nuc] => 2 pSMAD2_n [nuc]
   rate = nuc * kdeg_S2 * pS2_pS2_pS2_n
63. reaction63: SMAD7_mRNA1 [nuc] => (nothing)
   rate = nuc * kmRNA1deg_S7 * Smad7mRNA1
64. reaction64: SMAD7_mRNA [cyt] => (nothing)
   rate = cyt * kmRNAdeg_S7 * Smad7mRNA
65. reaction65: SMAD7 [cyt] => (nothing)
   rate = cyt * kdeg_S7 * S7

Rules and equations
- NUC_CYT_SMAD2 = (2 * pS2_pS2_S4_n + S2_n + pS2_n + 3 * pS2_pS2_pS2_n) / (2 * pS2_pS2_S4_c + S2_c + pS2_c + 3 * pS2_pS2_pS2_c)

Functions
- Function_for_reaction46_0(R1_total, index_k_out_1_relative_speed, k_in_1, kdeg_R1) = R1_total * k_in_1 * kdeg_R1^2 / (k_in_1 * kdeg_R1 + kdeg_R1^2 + index_k_out_1_relative_speed * k_in_1 * kdeg_R1)
- Function_for_reaction51(Smad7mRNA1, export_cytoplasm, nuc) = nuc * Smad7mRNA1 * export_cytoplasm
- Function_for_reaction36(S4_c, S4_import_to_nuc, cyt) = cyt * S4_c * S4_import_to_nuc
- Function_for_reaction52(Smad7mRNA, k_S7_protein) = Smad7mRNA * k_S7_protein
- Function_for_reaction2(TGFb, TGFb_R2_surface, kf_R2_activation) = TGFb * TGFb_R2_surface * kf_R2_activation
- Function_for_reaction40(Trimer_import_to_nuc, cyt, pS2_pS2_S4_c) = cyt * Trimer_import_to_nuc * pS2_pS2_S4_c
- Function_for_reaction37(S4_export_from_nuc, S4_n, nuc) = nuc * S4_n * S4_export_from_nuc
- Function_for_reaction5(Active_R2, index_kb_R2, kf_R2_activation) = Active_R2 * index_kb_R2 * kf_R2_activation
- Function_for_reaction15(Inactive_Rec, index_seq_kb, kf_Seq_S7_Rec) = Inactive_Rec * index_seq_kb * kf_Seq_S7_Rec
- Function_for_reaction8(Active_Rec, index_kb_R1, kf_R1_activation) = Active_Rec * index_kb_R1 * kf_R1_activation
- Function_for_reaction6(Active_R2, index_kb_R2, k_medium, kf_R2_activation) = Active_R2 * index_kb_R2 * kf_R2_activation / k_medium
- Function_for_reaction41(Trimer_import_to_nuc, cyt, pS2_pS2_pS2_c) = cyt * Trimer_import_to_nuc * pS2_pS2_pS2_c
- Function_for_reaction47_0(R2_total, index_k_out_2_relative_speed, k_in_2, kdeg_R2) = R2_total * k_in_2 * kdeg_R2^2 / (k_in_2 * kdeg_R2 + kdeg_R2^2 + index_k_out_2_relative_speed * k_in_2 * kdeg_R2)
- Function_for_reaction31_0(index_kf_homotrimer, kf_trimmer, pS2_n) = index_kf_homotrimer * kf_trimmer * pS2_n^3
- Function_for_reaction44_0(S2_export_from_nuc, S2_import_to_nuc, S2_total, kdeg_S2) = S2_total * (S2_import_to_nuc * kdeg_S2 + S2_export_from_nuc * kdeg_S2 + kdeg_S2^2) / (2 * S2_import_to_nuc + S2_export_from_nuc + kdeg_S2)
- Function_for_reaction30_0(index_kf_homotrimer, kf_trimmer, pS2_c) = index_kf_homotrimer * kf_trimmer * pS2_c^3
- Function_for_reaction32(index_kb_homotrimer, kb_trimmer, pS2_pS2_pS2_n) = index_kb_homotrimer * kb_trimmer * pS2_pS2_pS2_n
- Function_for_reaction34(S2_c, S2_import_to_nuc, cyt) = cyt * S2_c * S2_import_to_nuc
- Function_for_reaction21(TGFb_R2_endo, index_k_out_2_relative_speed, k_in_2) = TGFb_R2_endo * index_k_out_2_relative_speed * k_in_2
- Function_for_reaction20(TGFb_R1_endo, index_k_out_1_relative_speed, k_in_1) = TGFb_R1_endo * index_k_out_1_relative_speed * k_in_1
- Function_for_reaction25(Active_Rec_endo, S2_c, k_phosphorylation) = Active_Rec_endo * S2_c * k_phosphorylation
- Function_for_reaction50_2(K_mran, hill_fact1, k_induced_S7_production, mRNA_prod, pS2_pS2_S4_n) = mRNA_prod + k_induced_S7_production * pS2_pS2_S4_n^hill_fact1 / (K_mran^hill_fact1 + pS2_pS2_S4_n^hill_fact1)
- Function_for_reaction35(S2_export_from_nuc, S2_n, nuc) = nuc * S2_n * S2_export_from_nuc
- Function_for_reaction38(S2_import_to_nuc, cyt, pS2_c) = cyt * S2_import_to_nuc * pS2_c
- Function_for_reaction17(Inactive_Rec, index_induced_R2_deg, kdeg_R2) = Inactive_Rec * index_induced_R2_deg * kdeg_R2
- Function_for_reaction3(TGFb, TGFb_R2_surface, kf_R2_activation) = TGFb * TGFb_R2_surface * kf_R2_activation
- Function_for_reaction43(index_trimer_dephos, k_Dephos, pS2_pS2_S4_n) = index_trimer_dephos * k_Dephos * pS2_pS2_S4_n
- Function_for_reaction4(Active_R2, index_kb_R2, kf_R2_activation) = Active_R2 * index_kb_R2 * kf_R2_activation
- Function_for_reaction39(S2_export_from_nuc, nuc, pS2_n) = nuc * S2_export_from_nuc * pS2_n
- Function_for_reaction33(index_kb_homotrimer, kb_trimmer, pS2_pS2_pS2_c) = index_kb_homotrimer * kb_trimmer * pS2_pS2_pS2_c
- Function_for_reaction45_0(S4_export_from_nuc, S4_import_to_nuc, S4_total, kdeg_S4) = S4_total * (S4_import_to_nuc * kdeg_S4 + S4_export_from_nuc * kdeg_S4 + kdeg_S4^2) / (2 * S4_import_to_nuc + S4_export_from_nuc + kdeg_S4)
- Function_for_reaction1(TGFb, TGFb_R2_surface, k_medium, kf_R2_activation) = TGFb * TGFb_R2_surface * kf_R2_activation / k_medium
- Function_for_reaction22(Active_Rec, index_active_Rec_internalize, k_in_1) = Active_Rec * index_active_Rec_internalize * k_in_1
- Function_for_reaction16(Inactive_Rec, index_induced_ligand_deg, kin_deg_Ligand) = Inactive_Rec * index_induced_ligand_deg * kin_deg_Ligand

Parameters
K_mran = 223.595; R1_total = 34.8728; R2_total = 34.9992; S2_export_from_nuc = 1.9987; S2_import_to_nuc = 0.371577; S2_total = 876.042; S4_export_from_nuc = 0.196811; S4_import_to_nuc = 0.0370885; S4_total = 629.893; Trimer_import_to_nuc = 0.144033; export_cytoplasm = 0.0304371; hill_fact1 = 3.98593
index_active_Rec_internalize = 0.537381; index_induced_R2_deg = 1.00038; index_induced_ligand_deg = 2.72107; index_k_out_1_relative_speed = 0.566652; index_k_out_2_relative_speed = 0.245785; index_kb_R1 = 1.6123; index_kb_R2 = 8.70468; index_kb_homotrimer = 0.0164056; index_kf_homotrimer = 4.48446; index_seq_kb = 0.000881183; index_trimer_dephos = 2.60999; k5 = 47
k_Dephos = 0.139418; k_S7_protein = 0.21827; k_disso_Active_Rec = 0.00103715; k_in_1 = 0.200921; k_in_2 = 0.625805; k_induced_S7_production = 4.99901; k_medium = 2018.93; k_phosphorylation = 0.0701274; kb_trimmer = 1.60762; kdeg_R1 = 0.0586555; kdeg_R2 = 0.00100039; kdeg_S2 = 0.000514148
kdeg_S4 = 0.00480203; kdeg_S7 = 0.00102254; kf_R1_activation = 4.98548; kf_R2_activation = 4.95555; kf_Seq_S7_Rec = 0.882167; kf_trimmer = 4.8143; kin_deg_Ligand = 0.720198; kmRNA1deg_S7 = 0.00521889; kmRNAdeg_S7 = 0.0990155; mRNA_prod = 0.0130887; TGFb_LIGAND_Dose = 25

Initial assignments
- TGFb_R1_surface = R1_total * kdeg_R1 * (kdeg_R1 + index_k_out_1_relative_speed * k_in_1) / (k_in_1 * kdeg_R1 + kdeg_R1^2 + index_k_out_1_relative_speed * k_in_1 * kdeg_R1)
- TGFb_R2_surface = R2_total * kdeg_R2 * (kdeg_R2 + index_k_out_2_relative_speed * k_in_2) / (k_in_2 * kdeg_R2 + kdeg_R2^2 + index_k_out_2_relative_speed * k_in_2 * kdeg_R2)
- TGFb_R1_endo = R1_total * k_in_1 * kdeg_R1 / (k_in_1 * kdeg_R1 + kdeg_R1^2 + index_k_out_1_relative_speed * k_in_1 * kdeg_R1)
- TGFb_R2_endo = R2_total * k_in_2 * kdeg_R2 / (k_in_2 * kdeg_R2 + kdeg_R2^2 + index_k_out_2_relative_speed * k_in_2 * kdeg_R2)
- TGFb = TGFb_LIGAND_Dose
- S2_c = S2_total * (S2_export_from_nuc + kdeg_S2) / (2 * S2_import_to_nuc + S2_export_from_nuc + kdeg_S2)
- S4_c = S4_total * (S4_export_from_nuc + kdeg_S4) / (2 * S4_import_to_nuc + S4_export_from_nuc + kdeg_S4)
- Smad7mRNA = export_cytoplasm * mRNA_prod / (2 * kmRNAdeg_S7 * (export_cytoplasm + kmRNA1deg_S7))
- S7 = export_cytoplasm * k_S7_protein * mRNA_prod / (2 * kdeg_S7 * kmRNAdeg_S7 * (export_cytoplasm + kmRNA1deg_S7))
- Smad7mRNA1 = mRNA_prod / (export_cytoplasm + kmRNA1deg_S7)
- S2_n = 2 * S2_total * S2_import_to_nuc / (2 * S2_import_to_nuc + S2_export_from_nuc + kdeg_S2)
- S4_n = 2 * S4_total * S4_import_to_nuc / (2 * S4_import_to_nuc + S4_export_from_nuc + kdeg_S4)

This is Strasen2018 - TGFb SMAD Signalling - Degradation of 25pM ligand (TGFb) (BioModels BIOMD0000000990).

Organism: Homo sapiens
Publication: PMID 29371237
Annotated as: GO:0007179, GO:0038105

MOdel simulates 25pM ligand degradation kinetics as shown in Figure 4D